TNF induced cell death signaling
The Balance of TNF Mediated Pathways Regulates Inflammatory Cell Death Signaling in Healthy and Diseased Tissues. Joshua D. Webster, et al. Front Cell Dev Biol. 2020;8:365. PMC7326080, F2

TNF induced cell death signaling. Inhibition of NF-κB and MAPK signaling can divert TNF-mediated signaling to the formation of an intracellular complex II centered on FADD and caspase-8 in a RIP1-dependent apoptotic cell death. This cell death pathway can be augmented by A20 or by the absence of the E3 ligases c-IAP1/2 or LUBAC, thereby eliminating the ubiquitination of complex I components and promoting the switch to complex II. Activation of RIP1-dependent cell death under caspase-8 inhibited or deficient conditions can lead to a necroptotic form of cell death that is mediated by kinase activity of RIP1 and RIP3, and results in the activation of MLKL and membrane permeabilization.

Automatic matches of the figure's words to Homo sapiens gene names (unchecked): TNF, TRADD, TRAF2, FADD, MLKL, HMGB1
Automatic matches of the figure's words to Mus musculus gene names (unchecked): Tnf, Tradd, Traf2, Fadd, Mlkl, Hmgb1
